Pathway figure: Dysregulated coagulation with porcine endothelium exposed to human blood
Paper: Progress Toward Cardiac Xenotransplantation. Richard N. Pierson, et al. Circulation. ;142(14):1389-1398. PMC7990044, F2
Automatic matches of the figure's words to Homo sapiens gene names (unchecked): PC, APC, PROCR, F2R, PROC, MARK2, PWAR1, FGA, FGB, FGG

Caption: Relative to physiological regulation of thrombosis (left), porcine endothelium exposed to human blood is activated by binding of anti-pig antibodies, creating a prothrombotic environment (middle). Physiologically inappropriate amplification of blood clotting is contributed to by ineffective neutralization of human thrombin by porcine thrombomodulin, inefficient conversion of protein C (PC) to activated PC (aPC) by thrombin-thrombomodulin complex, and low-affinity binding of human aPC to porcine endothelial protein C receptor (EPCR), which in turn leads to inefficient thrombin degradation and reduced cytoprotective signaling through endothelial cell proteinase-activated receptor 1 (PAR-1). These molecular incompatibilities between species are addressed by expression of human thromboregulatory proteins, including human thrombomodulin and human EPCR (right), as well as human tissue factor pathway inhibitor (not illustrated). WT indicates wild-type.
